# PYGM deficiency
KEGG variant 5837v1, Homo sapiens
Type: Loss of function
Gene: PYGM  glycogen phosphorylase, muscle associated

Variations:
- mutations; OmimVar: 608455

Networks:
- Glycogen metabolism (nt06017)

Diseases:
- Glycogen storage disease type V (H01943)

References:
- Andersen ST et al. Do carriers of PYGM mutations have symptoms of McArdle disease? Neurology 67:716-8 (2006) doi:10.1212/01.wnl.0000230154.79933.d7
